ammodytoxin A
organism not stated, Comparative Toxicogenomics Database, MeSH C068117

Effects on cell and tissue processes:
- ammodytoxin A analog results in increased phospholipid catabolic process (PMID 23266427)
- ammodytoxin A results in increased phospholipid catabolic process (PMID 23266427)
